Trbv13-3 (MGI:MGI:98607)
GO-CAM causal activity model. Organism: Mus musculus.

Annotated activities:
- Trbv13-3 acts causally upstream of or within response to protozoan [PMID 12065512]